arsenate reductase (azurin)
Rhea reaction RHEA:18701

Enzyme classification: EC 1.20.9.1, arsenate reductase (azurin)
Equation: 2 oxidized [azurin] + arsenite + H2O = 2 reduced [azurin] + arsenate + 3 H(+)
Left side:
- 2 x oxidized [azurin]: GENERIC:11034; reactive part Cu(2+) (CHEBI:29036)
- arsenite [arsenite(1−)]: CHEBI:29242; formula AsH2O3, charge -1; SMILES [O-][As](O)O
- H2O [water]: CHEBI:15377; formula H2O, charge 0; SMILES O
Right side:
- 2 x reduced [azurin]: GENERIC:11035; reactive part Cu(+) (CHEBI:49552)
- arsenate [arsenate(2−)]: CHEBI:48597; formula AsHO4, charge -2; SMILES O=[As]([O-])([O-])O
- 3 x H(+) [hydron]: CHEBI:15378; formula H, charge 1; SMILES [H+]
Reaction SMILES (left to right): [Cu+2].[Cu+2].[O-][As](O)O.[H]O[H]>>[Cu+].[Cu+].O=[As]([O-])([O-])O.[H+].[H+].[H+]
Status: approved, chemically balanced.
Gene Ontology function: GO:0050611 arsenate reductase (azurin) activity
Cross-references: MetaCyc 1.20.98.1-RXN; KEGG R05751

Enzymes curated in Swiss-Prot (4 proteins, 2 organisms):
- Alcaligenes faecalis: aioB, Arsenite oxidase subunit AioB (Q7SIF3); aioA, Arsenite oxidase subunit AioA (Q7SIF4)
- Herminiimonas arsenicoxydans: aioA, Arsenite oxidase subunit AioA (Q8GGJ6); aioB, Arsenite oxidase subunit AioB (Q8GGJ7)

Literature: PMID:1331097
